MNXR107086: 3-oxopropanoate hydro-lyase

Reaction: 3-oxopropanoate = propynoate + H2O
Mass and charge balanced.
EC numbers: 4.2.1.27 (acetylenecarboxylate hydratase)

The same reaction in each source database:
- KEGG R01611 (3-oxopropanoate hydro-lyase): 3-Oxopropanoate <=> Propynoate + H2O
- MetaCyc MALONATE-SEMIALDEHYDE-DEHYDRATASE-RXN: 3-oxopropanoate <= propynoate + H2O
- Rhea 17957: 3-oxopropanoate = propynoate + H2O
- ModelSEED rxn01177 (3-Oxopropanoate hydro-lyase; 3-oxopropanoate hydro-lyase; 3-oxopropanoate hydro-lyase (propynoate-forming); R01611; acetylenecarboxylate hydratase; acetylenemonocarboxylate hydrase; acetylenemonocarboxylate hydratase; acetylenemonocarboxylic acid hydrase; alkynoate hydratase; malonate-semialdehyde dehydratase): 3-Oxopropanoate = H2O + Propynoate
